Curated chemical-gene interactions, Comparative Toxicogenomics Database
Organism: Rattus norvegicus

The compound results in decreased expression of mRNA:
- Alox5ap, Alpi, Bcl2l1, Ccr1, Crispld2, Ddah1, Ggt1, Grk5, Il1r2, Il1rap, Ltb4r, Mmp9, Nos2, Socs3, Tgm1 (PMID 19784758)

The compound results in increased expression of mRNA:
- Cck, Cd3d, Cd79b, Eno3, Gng8, Il9r, Jup, Lat, Nrp1, Rnase6, RT1-DOa, Srsf5, St8sia1 (PMID 19784758)

Compound: 1,2-dimethyl-4-nitrobenzene (MeSH C063609)
